EC 2.5.1.84: all-trans-nonaprenyl-diphosphate synthase [geranyl-diphosphate specific]

Reaction catalysed:
- 7 isopentenyl diphosphate + (2E)-geranyl diphosphate = all-trans-nonaprenyl diphosphate + 7 diphosphate
Other names: nonaprenyl diphosphate synthase; solanesyl-diphosphate synthase
Comments:
- (2E,6E)-Farnesyl diphosphate and geranylgeranyl diphosphate are less effective as substrates than geranyl diphosphate.
- The enzyme is involved in the synthesis of the side chain of menaquinone-9.
- In Oryza sativa the enzyme SPS2 is involved in providing solanesyl diphosphate for plastoquinone-9 formation.
- Formerly EC 2.5.1.11.
Class: Transferases (EC 2.-.-.-) > Transferring alkyl or aryl groups, other than methyl groups (EC 2.5.-.-) > Transferring alkyl or aryl groups, other than methyl groups (EC 2.5.1.-)
Rhea reactions: 7 isopentenyl diphosphate + (2E)-geranyl diphosphate = all-trans-nonaprenyl diphosphate + 7 diphosphate (RHEA:27563)
Cofactors recorded on its proteins: Mg(2+) (4)
Pathways recorded on its proteins:
- Cofactor biosynthesis; ubiquinone biosynthesis (1)

Swiss-Prot proteins (4 in 2 organisms):
- Oryza sativa subsp. japonica (Rice): SPS1 (Q653T6), SPS2 (Q75HZ9), SPS3 (Q0INZ4)
- Rhodobacter capsulatus (Rhodopseudomonas capsulata): sdsA (O24743)
